Organism: Homo sapiens
Source: TRRUST v2
Content: regulatory links found by sentence-based text mining and checked by hand

Activated targets (32):
- CCL3 (C-C motif chemokine ligand 3): PMID 16628196
- CCR1 (C-C motif chemokine receptor 1): PMID 16628196
- CD22 (CD22 molecule): PMID 12855573
- CD40 (CD40 molecule): PMID 10823830, 15182726
- CD40LG (CD40 ligand): PMID 12855573
- CDKN1A (cyclin dependent kinase inhibitor 1A): PMID 10023678
- CEBPE (CCAAT enhancer binding protein epsilon): PMID 16918696
- CIITA (class II major histocompatibility complex transactivator): PMID 11397960, 11464288, 12847226, 9491997, 10202014, 15247301, 9551976
- EDN1 (endothelin 1): PMID 20217138
- GAST (gastrin): PMID 20568281, 20949125
- HMOX1 (heme oxygenase 1): PMID 19129475
- ICAM1 (intercellular adhesion molecule 1): PMID 12651068, 9888295, 9990314
- IL1B (interleukin 1 beta): PMID 17386941
- IRF7 (interferon regulatory factor 7): PMID 16628196
- IRF8 (interferon regulatory factor 8): PMID 16918696, 19074829
- JAK2 (Janus kinase 2): PMID 21239533
- KRT17 (keratin 17): PMID 21796151
- LY96 (lymphocyte antigen 96): PMID 21572044
- MUC1 (mucin 1, cell surface associated): PMID 17151127
- MUC4 (mucin 4, cell surface associated): PMID 19757157, 22537161
- MVP (major vault protein): PMID 16418217
- NOS2 (nitric oxide synthase 2): PMID 12586443, 16318585
- NOX5 (NADPH oxidase 5): PMID 22348975
- OPRM1 (opioid receptor mu 1): PMID 15448191
- PML (PML nuclear body scaffold): PMID 21115099, 22589541, 15519999
- PPARA (peroxisome proliferator activated receptor alpha): PMID 24242046
- PTGS2 (prostaglandin-endoperoxide synthase 2): PMID 12586443, 10433370, 16685393
- S100A10 (S100 calcium binding protein A10): PMID 12645529
- STAT2 (signal transducer and activator of transcription 2): PMID 16918696
- TLR3 (toll like receptor 3): PMID 16628196
- TP53 (tumor protein p53): PMID 14602726, 24655378
- UPP1 (uridine phosphorylase 1): PMID 20544543

Repressed targets (12):
- IL6 (interleukin 6): PMID 18616672
- MMP13 (matrix metallopeptidase 13): PMID 17179173
- IFNA1 (interferon alpha 1): PMID 18616672, 17050680
- MMP9 (matrix metallopeptidase 9): PMID 19965686
- IVL (involucrin): PMID 10585866
- FCGRT (Fc gamma receptor and transporter): PMID 18566411
- HSP90AA1 (heat shock protein 90 alpha family class A member 1): PMID 12940076
- CXCL10 (C-X-C motif chemokine ligand 10): PMID 22022583, 19479051, 23153456
- PRKCE (protein kinase C epsilon): PMID 24825907
- IFNB1 (interferon beta 1): PMID 19096445
- FGFR3 (fibroblast growth factor receptor 3): PMID 16410555
- NR1H4 (nuclear receptor subfamily 1 group H member 4): PMID 19393742

Targets reported both ways (4):
- CFTR (CF transmembrane conductance regulator): PMID 19061877
- FGF2 (fibroblast growth factor 2): PMID 23086340
- IFNG (interferon gamma): PMID 13678429, 15055356, 18616672, 16195385, 20004484
- IRF1 (interferon regulatory factor 1): PMID 18497060, 18694960, 8647845, 22002246, 10068671, 10764778, 12077266, 18401423, 24478085

Targets, direction not stated (36):
- ACAT1 (acetyl-CoA acetyltransferase 1): PMID 18000807
- APP (amyloid beta precursor protein): PMID 9841227
- BAX (BCL2 associated X, apoptosis regulator): PMID 17346710
- CCL2 (C-C motif chemokine ligand 2): PMID 12388243, 17167270
- CD86 (CD86 molecule): PMID 10773351
- CHAT (choline O-acetyltransferase): PMID 12425940
- CTSB (cathepsin B): PMID 11556541
- CTSL (cathepsin L): PMID 11556541
- EGFR (epidermal growth factor receptor): PMID 10558875, 22693070
- FAS (Fas cell surface death receptor): PMID 16317104
- FCGR1A (Fc gamma receptor Ia): PMID 14734612
- FOXP3 (forkhead box P3): PMID 19124747
- GLS (glutaminase): PMID 22479354
- HLA-E (major histocompatibility complex, class I, E): PMID 11137213
- IFIT3 (interferon induced protein with tetratricopeptide repeats 3): PMID 17050680
- IFNLR1 (interferon lambda receptor 1): PMID 20372826
- IL10 (interleukin 10): PMID 20709027
- IL1R1 (interleukin 1 receptor type 1): PMID 15972639
- IL27 (interleukin 27): PMID 22761702
- IL2RA (interleukin 2 receptor subunit alpha): PMID 10068671, 12244150
- LCN2 (lipocalin 2): PMID 24391115
- NOX1 (NADPH oxidase 1): PMID 19834108
- NOX4 (NADPH oxidase 4): PMID 19834108
- PIM1 (Pim-1 proto-oncogene, serine/threonine kinase): PMID 10068671
- PLSCR1 (phospholipid scramblase 1): PMID 16260419
- PSMB9 (proteasome 20S subunit beta 9): PMID 10764778, 10921891, 16703666, 9632673
- SCARB1 (scavenger receptor class B member 1): PMID 17998316
- SMARCA4 (SWI/SNF related BAF chromatin remodeling complex subunit ATPase 4): PMID 16195385
- SOCS3 (suppressor of cytokine signaling 3): PMID 19115200
- STAT3 (signal transducer and activator of transcription 3): PMID 22693070
- TAP1 (transporter 1, ATP binding cassette subfamily B member): PMID 15778351, 9632673
- TBX21 (T-box transcription factor 21): PMID 18414429
- TIMP1 (TIMP metallopeptidase inhibitor 1): PMID 11918744
- TNFSF13B (TNF superfamily member 13b): PMID 23271704
- VIP (vasoactive intestinal peptide): PMID 12425940
- XAF1 (XIAP associated factor 1): PMID 18035482

Transcription factor: STAT1 (signal transducer and activator of transcription 1)
